Trim59 (MGI:MGI:1914199)
Organism: Mus musculus
Type: Gene Ontology causal activity model

Annotated activities:
- Trim59 acts causally upstream of or within negative regulation of canonical NF-kappaB signal transduction [direct assay: PMID 22588174]
- Trim59 has protein binding; input Ecsit [physical interaction: PMID 22588174]
- Trim59 has ubiquitin protein ligase activity [direct assay: PMID 22588174]
Other statements:
- Trim59 (located in endoplasmic reticulum) [direct assay: PMID 22588174]